iEC1349_Crooks: Sulfite metabolism
Organism: Escherichia coli ATCC 8739
1 reaction and 1 gene.
The model file names no subsystems; reactions are grouped by the subsystem or pathway that their identifiers have in BiGG, VMH, KEGG or MetaCyc, so a group may be only a fragment of its pathway.

1. Cyanide sulfurtransferase (CYANST), EC 2.8.1.1
   Hydrogen cyanide + Thiosulfate -> H+ + Sulfite + Thiocyanate  (cytosol)
   Genes: ECOLC_RS01545
   Rhea 16883, 16884; KEGG R01931; MetaNetX MNXR138187